Cobinamide
KEGG compound C05774
Also called: Cob(I)inamide

Properties:
  Formula: C48H72CoN11O8
  Exact mass: 989.4897
  Mol weight: 990.09

Reactions:
  Cobyrinate + 1-Aminopropan-2-ol + 6 Ammonia <=> Cobinamide + 7 H2O (R04975)
  ATP + Cobinamide <=> Triphosphate + Adenosyl cobinamide (R07268, EC 2.5.1.17)

Pathways:
  Porphyrin metabolism (map00860)

Cross-references:
  PubChem: 8069
  ChEBI: 28956
